EC 3.1.1.33: 6-acetylglucose deacetylase (BRENDA)
Reaction: 6-acetyl-D-glucose + H2O = D-glucose + acetate
Class: Hydrolases > Acting on ester bonds > Carboxylic-ester hydrolases
Synonyms: deacetylase, 6-O-acetylglucose, 6-O-acetylglucose deacetylase

Protein:
- Priestia megaterium [Duff 1958]

Natural substrates and products:
- 6-acetyl-D-glucose + H2O -> ?; Priestia megaterium [Duff 1958]

Substrates and products:
- 6-acetyl-D-glucose + H2O -> glucose + acetate; Priestia megaterium [Duff 1958]

pH optimum:
- 7.2-7.4; Priestia megaterium [Duff 1958]

References:
[Duff 1958] Duff, R.B.; Webley, D.M. Metabolism of 6-O-acetyl-D-glucopyranose and other monoacetylsugars by strains of Bacilllus megaterium and other soil organisms (1958), Biochem. J., 70, 520-528.